Automatic matches of the figure's words to Homo sapiens gene names (unchecked): PDSS1, PDSS2, COQ8A, COQ8B, COQ3, COQ9, COQ7, COQ6, COQ5, COQ2

Caption: Metabolic effects of hydroxybenzoic acid derivatives on the coenzyme Q biosynthesis pathway. Schematic biosynthetic pathway of Coenzyme Q10 (CoQ10) in humans, starting from precursors derived from the mevalonate pathway and tyrosine metabolism. The polyprenyl side chain is synthesized by the PDSS1/PDSS2 complex and attached to 4-hydroxybenzoic acid (4-HB) by COQ2. Subsequent ring modifications involve a series of enzymes (COQ3–COQ9), resulting in the formation of CoQ10. Alternative ring substrates—vanillic acid (VA), protocatechuic acid (PCA), and β-resorcylic acid (β-RA)—are highlighted in colored boxes and shown entering the pathway at positions where they are hypothesized to bypass. PPHB = polyprenyl-4-hydroxybenzoate; PPDHB = Polyprenyl-3,4-dihydroxybenzoate; PPVA = Polyprenyl-4-hydroxy-3-methoxybenzoate; DDMQ10 = demethoxy-demethyl-ubiquinone-10; DMQ10 = demethoxyubiquinone-10; DMeQ10 = demethylubiquinone-10
Paper: Natural Hydroxybenzoic and Hydroxycinnamic Acids Derivatives: Mechanisms of Action and Therapeutic Applications. Sergio López-Herrador, et al. Antioxidants (Basel). 2025 Jun;14(6). PMC12189131, F2
Pathway figure: Metabolic effects of hydroxybenzoic acid derivatives on the coenzyme Q biosynthesis pathway
